MNXR147085: Thiosulfate formation, spontaneous

Reaction: thiosulfate (MNXM1094289) = sulfur (MNXM1107418) + H(+) (MNXM1) + sulfite (MNXM726339)
Mass and charge balanced.

The same reaction in each source database:
- BiGG TSULe (Thiosulfate formation, spontaneous): H+ + Thiosulfate = Sulfite + Sulfur
- KEGG R00864: Sulfite + Sulfur <=> Thiosulfate
- ModelSEED rxn00625 (R00864; Thiosulfate formation, spontaneous): S + Sulfite = H2S2O3
- ModelSEED rxn35517 (Thiosulfate formation, spontaneous; R_TSULe): S + Sulfite = H2S2O3
